Possible Homo sapiens genes, matched automatically to the figure's text: CDH1, CTNNB1, CDH2

Caption: Key molecular events of EMT. Epithelial tumor cells receive EMT-inducing signals from the tumor microenvironment, such as growth factors, low pH, hypoxia, and ECM modifications. EMT-inducing factors trigger various intracellular signaling pathways and activate EMT-TFs, which then downregulate and upregulate epithelial and mesenchymal markers, respectively. EMT is further sustained by autocrine loops: for example, inhibition of E-cadherin leads to its dissociation from β-catenin, which translocates to the nucleus and transactivates EMT-associated genes. Later stages of EMT involve transformation of both intra- and extracellular compartments. The formation of actin stress fibers and vimentin intermediate filaments provides the mechanical force for migration. The cells that have undergone EMT have multidirectional effects on the ECM: they disrupt the basement membrane by degrading collagen IV with matrix metalloproteinases (MMPs) 2 and 9, but at the same time produce other ECM components such as collagen I and fibronectin, which further maintain EMT. Downward (↓) and upward (↑) arrows indicate downregulation and upregulation of expression, respectively
Paper: The Nexus of Inflammation-Induced Epithelial-Mesenchymal Transition and Lung Cancer Progression: A Roadmap to Pentacyclic Triterpenoid-Based Therapies. Kirill V. Odarenko, et al. Int J Mol Sci. 2023 Dec;24(24). PMC10743660, F1
Pathway figure: Key molecular events of EMT
